Purine nucleotide biosynthesis in Vibrio cholerae serotype O1 (strain ATCC 39541 / Classical Ogawa 395 / O395)

Class: Purine metabolism

Regulator: HTH-type transcriptional repressor PurR, gene purR (VC0395_A1324), UniProt A5F7H0
  Function: Is the main repressor of the genes involved in the de novo synthesis of purine nucleotides, regulating purB, purC, purEK, purF, purHD, purL, purMN and guaBA expression. PurR is allosterically activated to bind its cognate DNA by binding the purine corepressors, hypoxanthine or guanine, thereby effecting transcription repression.
